ERK: A Double-Edged Sword in Cancer. ERK-Dependent Apoptosis as a Potential Therapeutic Strategy for Cancer
ERK: A Double-Edged Sword in Cancer. ERK-Dependent Apoptosis as a Potential Therapeutic Strategy for Cancer. Reiko Sugiura, et al. Cells. 2021 Oct;10(10):2509. PMC8533760, F1

The regulation of RAF/MEK/ERK signaling pathway. The RAF/MEK/ERK signaling pathway regulates diverse cellular processes through the phosphorylation of cytoplasmic and nuclear proteins. Activated ERK1/2 translocates to the nucleus by Imp7 (Importin 7) and inactive ERK1/2 is nuclear exported by Exp1 (Exportin 1). Serine/threonine phosphatases (PP2A and PP2Ca), tyrosine phosphatases (PTP-SL), and dual-specificity phosphatases (DUSP6, 7) directly dephosphorylate ERK1/2 in the cytoplasm. Dual-specificity phosphatases (DUSP1, 2, 5, and 9) dephosphorylate ERK1/2 in the nucleus. Abnormal activation of RAF/MEK/ERK1/2 signaling is known in various cancer cells. BRAF inhibitors (vemurafenib, dabrafenib, and encorafenib), and MEK inhibitors (trametinib, cobimetinib, and binimetinib) prevent ERK1/2 activation and are currently used for cancer therapy.

Text mining of the figure suggests these Homo sapiens genes: DUSP6, DUSP7, KIF5B, DUSP2, DUSP1, DUSP5, DUSP9, PALLD, KLC1, SP1, ELK1, STAT1
